Relations of Homo sapiens RPS16 in Comparative Toxicogenomics Database, through Pathway Commons
Gene-to-gene relations here were derived automatically, often by joining two papers through a shared chemical. They need not mean that one gene acts on the other.

RPS16 has its expression controlled by ESR1 [PMID 20884965]; FGF2 [PMID 37664457].
RPS16 has its state changed by AQP7 [PMID 11972053, 32406909]; AQP9 [PMID 11972053, 19341753, 32406909]; AS3MT [PMID 28537708, 32406909]; CTSL [PMID 23968587, 32406909]; GSTO1 [PMID 16930657, 32406909]; OGA; PNP [PMID 12928150, 19248796, 32406909]; SLCO1B1 [PMID 16479312, 32406909].
RPS16 is affected by (+)-catechin [PMID 24763279]; 17beta-estradiol [PMID 23019147]; 17beta-hydroxy-17-methylestra-4,9,11-trien-3-one [PMID 17220478]; 2,4,6-tribromophenol [PMID 31675489]; 2-amino-14,16-dimethyloctadecan-3-ol [PMID 32044396]; 3,3',5,5'-tetrabromobisphenol A [PMID 31675489]; 4,4'-sulfonyldiphenol [PMID 34186270]; Bisphenol B [PMID 34186270]; CD437 [PMID 12958071]; Cuprizon [PMID 34122009]; N(alpha)-methyl-L-tryptophan [PMID 31054353]; acetylsalicylic acid [PMID 14976132]; all-trans-retinoic acid [PMID 33167477]; arsenite(3-) [PMID 32406909]; atrazine [PMID 22378314]; benzo[a]pyrene [PMID 27901495]; bisphenol A [PMID 34186270, 37567409]; bisphenol F [PMID 34186270]; chloropicrin [PMID 26352163]; cisplatin [PMID 27594783]; diazinon [PMID 22964155]; disodium selenite [PMID 18175754]; enzyme inhibitor [PMID 23301498]; genistein [PMID 20884965]; haloperidol [PMID 34122009].
RPS16 is affected by ivermectin [PMID 32959892]; lead(0) [PMID 28903495]; nickel atom [PMID 25583101]; pesticide [PMID 28396702]; ribonucleotide; sodium arsenite [PMID 30528433].
RPS16 is in a complex with G3BP1; NDRG1.